EC 3.4.24.77: snapalysin

Reaction catalysed:
- Hydrolyzes proteins with a preference for Tyr or Phe in the P1' position. Has no action on amino-acid p-nitroanilides
Other names: small neutral protease
Comments:
- Belongs to peptidase family M7.
Class: Hydrolases (EC 3.-.-.-) > Acting on peptide bonds (peptidases) (EC 3.4.-.-) > Metalloendopeptidases (EC 3.4.24.-)
Cofactors recorded on its proteins: Zn(2+) (5), Ca(2+) (4)

Swiss-Prot proteins (5 in 5 organisms):
- Streptomyces caespitosus: snpA (P56406)
- Streptomyces coelicolor: snpA (P43164)
- Streptomyces coelicolor (strain ATCC BAA-471 / A3(2) / M145): snpA (P0A3Z7)
- Streptomyces lividans: snpA (P0A3Z8)
- Streptomyces sp. (strain C5): snpA (P43163)
